The flavonoid biosynthetic pathway in Arabidopsis
Antioxidant properties of dihydroxy B-ring flavonoids modulate circadian amplitude in Arabidopsis. Evan S Littleton, et al. Life Sci Alliance. 2025 Dec;8(12). PMC12479380, SF1

A, B, and C in naringenin chalcone illustrate the convention for naming of the three rings. Chalcone synthase and F3′H-null lines (tt4 and tt7, respectively) used in this study are shown in red
